# DGCR6
Organism: Homo sapiens
Identifier: Q14129
Protein name: Protein DGCR6

Regulation collected from pathway and interaction resources:
1. MYC (Myc proto-oncogene protein) activates DGCR6 [SPIKE; PMID 17093053]
2. E2F4 (Transcription factor E2F4) regulates transcription of DGCR6 [HTRIdb; PMID 17531812]

Intercellular roles and location: intracellular